Pathway figure: Perturbed MAPK signaling in ASD: Impact of metal neurotoxicity
Paper: Perturbed MAPK signaling in ASD: Impact of metal neurotoxicity. Oritoke M. Aluko, et al. Curr Opin Toxicol. ;26:1-7. PMC8276949, F2
Text mining of the figure suggests these Homo sapiens genes: MAP3K1, MAP3K2, MAP3K3, MAP3K4, MAP3K5, MAP3K6, MAP3K7, MAP3K8, MAP3K9, MAP3K10, MAP3K11, MAP3K12, MAP3K13, MAP3K14, MAP3K15, MAP3K19, MAP3K20, MAP3K21, ARAF, BRAF, RAF1, TAOK1, TAOK2, TAOK3, MAP2K3, MAP2K4, MAP2K5, MAP2K6, MAP2K7, MAP2K1, MAP2K2, MAPK1, MAPK3, MAPK11, MAPK12, MAPK13, MAPK14, MAPK8, MAPK9, MAPK10, ANGPT1, ANGPT2, ANGPT4, AREG, BDNF, CSF1, EFNA1, EFNA2, EFNA3, EFNA4, EFNA5, EGF, EREG, FGF1, FGF10, FGF16, FGF17, FGF18, FGF19, FGF2, FGF20, FGF21, FGF22, FGF23, FGF3, FGF4, FGF5, FGF6, FGF7, FGF8, FGF9, FLT3LG, HGF, IGF1, IGF2, INS, KITLG, NGF, NTF3, NTF4, PDGFA, PDGFB, PDGFC, PDGFD, PGF, TGFA, VEGFA, VEGFB, VEGFC, VEGFD, KRAS, HRAS, NRAS, ZHX2, EPHB2, CRK, AIMP2, GRAP2, AHSA1, POLDIP2, SKP1

Caption: MAPK signaling pathway. In the MAPK signaling pathway, external stimuli initiate MAP4K/GTPases’ activation, which in turn phosphorylates and activates MAP3K. Activated MAP3K phosphorylates and activates MAP2K, which in turn phosphorylates and activates MAPK. Activated MAPK phosphorylates various other proteins in the cell, which consequently results in cellular responses. Other members of the MAPK family signaling pathway include ERK, p38, and JNK.
